Curated chemical-gene interactions, Comparative Toxicogenomics Database (part 2 of 7)
Organism: Homo sapiens

- the compound inhibits the reaction [Varenicline results in decreased expression of CDH5] (PMID 28842382)
- the compound inhibits the reaction [Genistein results in increased phosphorylation of CDK1 protein] (PMID 19038232)
- the compound inhibits the reaction [ochratoxin A results in decreased expression of CDK1 protein] (PMID 22230261)
- the compound inhibits the reaction [ochratoxin A results in decreased expression of CDK1 protein modified form] (PMID 22230261)
- the compound inhibits the reaction [naphtho(1,2-b)furan-4,5-dione results in decreased expression of CDK2 protein] (PMID 19747539)
- the compound inhibits the reaction [naringin results in increased expression of CDK2 protein] (PMID 18296682)
- the compound inhibits the reaction [naringin results in increased expression of CDK4 protein] (PMID 18296682)
- the compound inhibits the reaction [Arsenic Trioxide results in increased expression of CDKN1A mRNA] (PMID 16283431)
- the compound inhibits the reaction [Cadmium results in increased expression of CDKN1A protein] (PMID 14647439)
- the compound inhibits the reaction [cotylenin A promotes the reaction [lithocholic acid acetate results in increased expression of CDKN1A mRNA]] (PMID 18242698)
- the compound inhibits the reaction [cotylenin A results in increased expression of CDKN1A mRNA] (PMID 18242698)
- the compound inhibits the reaction [Genistein results in increased phosphorylation of CDKN1A protein] (PMID 19038232)
- the compound inhibits the reaction [Hemin results in increased expression of CDKN1A protein] (PMID 14647439)
- the compound inhibits the reaction [lithocholic acid acetate results in increased expression of CDKN1A mRNA] (PMID 18242698)
- the compound inhibits the reaction [N-(2-cyclohexyloxy-4-nitrophenyl)methanesulfonamide results in increased expression of CDKN1A mRNA] (PMID 16376453)
- the compound inhibits the reaction [naringin results in increased expression of CDKN1A protein] (PMID 18296682)
- the compound inhibits the reaction [nimesulide results in increased expression of CDKN1A mRNA] (PMID 16376453)
- the compound inhibits the reaction [Phytic Acid inhibits the reaction [Glucose results in increased expression of CDKN1A mRNA]] (PMID 38000455)
- the compound inhibits the reaction [Phytic Acid inhibits the reaction [Glucose results in increased expression of CDKN1A protein]] (PMID 38000455)
- the compound inhibits the reaction [Resveratrol results in increased expression of CDKN1A mRNA] (PMID 12690110)
- the compound inhibits the reaction [Tetradecanoylphorbol Acetate results in increased expression of CDKN1A protein] (PMID 15978937)
- the compound inhibits the reaction [Troglitazone affects the localization of and results in increased expression of CDKN1A protein] (PMID 11888673)
- the compound inhibits the reaction [Estradiol results in increased degradation of CDKN1B protein] (PMID 17283133)
- the compound inhibits the reaction [Berberine results in increased phosphorylation of CEBPB protein] (PMID 28038998)
- the compound inhibits the reaction [Calcitriol results in increased expression of CEBPB mRNA] (PMID 14729647)
- the compound inhibits the reaction [Calcitriol results in increased expression of CEBPB protein] (PMID 14729647)
- the compound inhibits the reaction [Butyrates results in increased expression of and affects the localization of CFTR protein] (PMID 15304546)
- the compound inhibits the reaction [CGP 12177 results in increased activity of CFTR protein] (PMID 15563584)
- the compound inhibits the reaction [Dronabinol results in decreased expression of CFTR protein] (PMID 29928919)
- the compound inhibits the reaction [CGB3 protein results in increased chemical synthesis of Progesterone] (PMID 22875961)
- the compound inhibits the reaction [Genistein results in increased phosphorylation of CHEK2 protein] (PMID 19038232)
- the compound inhibits the reaction [Resveratrol results in decreased expression of CHI3L1 protein] (PMID 21029458)
- the compound inhibits the reaction [Rosiglitazone results in decreased expression of CHRNA4 protein] (PMID 19139119)
- the compound inhibits the reaction [[5-iodo-3-(2-azetidinylmethoxy)pyridine binds to and results in increased activity of CHRNB2 protein] which results in decreased susceptibility to Okadaic Acid] (PMID 21715663)
- the compound inhibits the reaction [Aluminum Chloride results in decreased expression of CLDN1 protein] (PMID 31971835)
- the compound inhibits the reaction [lead acetate results in decreased expression of CLDN5 protein] (PMID 24200059)
- the compound inhibits the reaction [anandamide results in increased activity of CNR1] (PMID 10871313)
- the compound inhibits the reaction [4-(N-methyl-N-nitrosamino)-1-(3-pyridyl)-1-butanone results in increased expression of CNTN1 mRNA] (PMID 19027725)
- the compound inhibits the reaction [Acetaldehyde results in increased expression of COL1A1 protein] (PMID 17030193)
- the compound inhibits the reaction [Phytic Acid inhibits the reaction [Glucose results in decreased expression of COL1A1 mRNA]] (PMID 38000455)
- the compound inhibits the reaction [TGFB1 protein results in increased expression of COL1A1 mRNA] (PMID 11576339)
- the compound inhibits the reaction [Acetaldehyde results in increased expression of COL1A2 mRNA] (PMID 11343241)
- the compound inhibits the reaction [Cannabidiol results in increased phosphorylation of CREB1 protein] (PMID 28601556)
- the compound inhibits the reaction [CXCL2 protein results in increased phosphorylation of CREB1 protein] (PMID 15608143)
- the compound inhibits the reaction [EGF protein results in increased phosphorylation of CREB1 protein] (PMID 15466214)
- the compound inhibits the reaction [2,2',4,4'-tetrabromodiphenyl ether results in increased expression of CRH mRNA] (PMID 28189027)
- the compound inhibits the reaction [Aflatoxin B1 results in increased expression of CRH mRNA] (PMID 26026912)
- the compound inhibits the reaction [Zeranol results in increased expression of CRH mRNA] (PMID 23538034)
- the compound inhibits the reaction [[IL1B protein co-treated with IL6 protein] results in increased expression of and results in increased secretion of CRP protein] (PMID 17388968)
- the compound inhibits the reaction [Particulate Matter results in increased secretion of CSF2 protein] (PMID 10645887, 19460412)
- the compound inhibits the reaction [Vehicle Emissions results in increased secretion of CSF2 protein] (PMID 10645887)
- the compound inhibits the reaction [Glucose results in increased expression of CX3CL1 mRNA] (PMID 19132243)
- the compound inhibits the reaction [Glucose results in increased expression of CX3CL1 protein] (PMID 19132243)
- the compound inhibits the reaction [Sodium Dodecyl Sulfate results in decreased expression of CXCL14 protein] (PMID 31734321)
- the compound inhibits the reaction [CXCL2 protein results in increased phosphorylation of and results in increased activity of MAPK1 protein] (PMID 15608143)
- the compound inhibits the reaction [CXCL2 protein results in increased phosphorylation of and results in increased activity of MAPK3 protein] (PMID 15608143)
- the compound inhibits the reaction [CXCL2 protein results in increased phosphorylation of RPS6KA3 protein] (PMID 15608143)
- [the compound co-treated with AG 1879] inhibits the reaction [CXCL8 protein results in increased secretion of MMP9 protein] (PMID 15831558)
- the compound inhibits the reaction [2,2',4,6,6'-pentachlorobiphenyl results in increased expression of CXCL8 mRNA] (PMID 16611624)
- the compound inhibits the reaction [Acids results in increased expression of CXCL8 mRNA] (PMID 19074641)
- the compound inhibits the reaction [Acids results in increased secretion of CXCL8 protein] (PMID 19074641)
- the compound inhibits the reaction [Asbestos, Crocidolite results in increased expression of CXCL8 mRNA] (PMID 15952644)
- the compound inhibits the reaction [Asbestos, Crocidolite results in increased expression of CXCL8 protein] (PMID 15952644)
- the compound inhibits the reaction [cadmium acetate results in increased secretion of CXCL8 protein] (PMID 27427241)
- the compound inhibits the reaction [cadmium sulfate results in increased secretion of CXCL8 protein] (PMID 22094458)
- the compound inhibits the reaction [CXCL8 protein results in increased expression of CXCL8 mRNA] (PMID 11110672, 11110672)
- the compound inhibits the reaction [CXCL8 protein results in increased secretion of MMP9 protein] (PMID 15831558)
- the compound inhibits the reaction [CXCL8 results in decreased susceptibility to Cisplatin] (PMID 21742513)
- the compound inhibits the reaction [CXCL8 results in decreased susceptibility to Paclitaxel] (PMID 21742513)
- the compound inhibits the reaction [CXCL8 results in increased phosphorylation of MAPK1 protein] (PMID 21742513)
- the compound inhibits the reaction [CXCL8 results in increased phosphorylation of MAPK3 protein] (PMID 21742513)
- the compound inhibits the reaction [deoxynivalenol results in increased secretion of CXCL8 protein] (PMID 20633634)
- the compound inhibits the reaction [Dermatophagoides pteronyssinus antigen p 1 results in increased secretion of CXCL8 protein] (PMID 10919993)
- the compound inhibits the reaction [Diacetyl results in increased expression of and results in increased secretion of CXCL8 protein] (PMID 30851105)
- the compound inhibits the reaction [hexabromocyclododecane results in increased expression of CXCL8 protein] (PMID 26718265)
- the compound inhibits the reaction [hyperforin results in increased expression of CXCL8 mRNA] (PMID 15622447)
- the compound inhibits the reaction [hyperforin results in increased secretion of CXCL8 protein] (PMID 15622447)
- the compound inhibits the reaction [IL17A protein results in increased expression of CXCL8 protein] (PMID 12016129)
- the compound inhibits the reaction [IL1B protein results in increased expression of CXCL8 mRNA] (PMID 27393034)
- the compound inhibits the reaction [IL1B protein results in increased expression of CXCL8 protein] (PMID 27393034)
- the compound inhibits the reaction [IL1B protein results in increased secretion of CXCL8 protein] (PMID 12065299)
- the compound inhibits the reaction [IL1B results in increased expression of CXCL8 protein] (PMID 19626664)
- the compound inhibits the reaction [Lead results in increased expression of CXCL8 mRNA] (PMID 24106166)
- the compound inhibits the reaction [Lipopolysaccharides results in increased expression of CXCL8 mRNA] (PMID 11527995, 26862037)
- the compound inhibits the reaction [Lipopolysaccharides results in increased expression of CXCL8 protein] (PMID 20307528, 26862037)
- the compound inhibits the reaction [Neurotensin results in increased expression of CXCL8 mRNA] (PMID 17000667)
- the compound inhibits the reaction [nickel chloride results in increased expression of CXCL8 mRNA] (PMID 25045119)
- the compound inhibits the reaction [Nicotine results in increased expression of CXCL8 mRNA] (PMID 34890707)
- the compound inhibits the reaction [Nicotine results in increased secretion of CXCL8 protein] (PMID 34890707)
- the compound inhibits the reaction [Particulate Matter analog results in increased secretion of CXCL8 protein] (PMID 10919993)
- the compound inhibits the reaction [Particulate Matter results in increased expression of CXCL8 protein] (PMID 16076765)
- the compound inhibits the reaction [PLA2G1B protein results in increased expression of CXCL8 protein] (PMID 15528384)
- the compound inhibits the reaction [Poly I-C results in increased secretion of CXCL8 protein] (PMID 20932985)
- the compound inhibits the reaction [sodium arsenite results in increased secretion of CXCL8 protein] (PMID 27427241)
- the compound inhibits the reaction [Sodium Fluoride results in increased secretion of CXCL8 protein] (PMID 25540590)
- the compound inhibits the reaction [SSB protein results in increased secretion of CXCL8 protein] (PMID 25915936)
- the compound inhibits the reaction [Tetradecanoylphorbol Acetate results in increased secretion of CXCL8 protein] (PMID 25540590)
- the compound inhibits the reaction [Vehicle Emissions analog results in increased secretion of CXCL8 protein] (PMID 10919993)
- the compound inhibits the reaction [Vehicle Emissions results in increased expression of CXCL8 protein] (PMID 16076765)
- the compound inhibits the reaction [zinc chloride results in increased secretion of CXCL8 protein] (PMID 27427241)
- the compound inhibits the reaction [Zinc results in increased expression of CXCL8 mRNA] (PMID 16373669)
- the compound inhibits the reaction [Zinc results in increased expression of CXCL8 protein] (PMID 16373669)
- SB 203580 promotes the reaction [the compound inhibits the reaction [Particulate Matter analog results in decreased secretion of CXCL8 protein]] (PMID 10919993)
- SB 203580 promotes the reaction [the compound inhibits the reaction [Vehicle Emissions analog results in decreased secretion of CXCL8 protein]] (PMID 10919993)
- the compound inhibits the reaction [euscaphic acid inhibits the reaction [Oxygen deficiency results in increased expression of CYCS protein]] (PMID 32298737)
- the compound inhibits the reaction [Oxygen deficiency results in increased expression of CYCS protein] (PMID 32298737)
- the compound inhibits the reaction [sodium arsenite results in increased expression of CYCS mRNA] (PMID 35142421)
- the compound inhibits the reaction [sodium arsenite results in increased expression of CYCS protein] (PMID 35142421)
- the compound promotes the reaction [tormentic acid inhibits the reaction [Oxygen deficiency results in increased expression of CYCS protein]] (PMID 32298737)
- the compound promotes the reaction [Lactones results in decreased activity of CYP17A1 protein] (PMID 19913079)
- Pioglitazone inhibits the reaction [the compound results in increased activity of CYP17A1 protein] (PMID 17138841)
- Pioglitazone inhibits the reaction [the compound results in increased expression of CYP17A1 mRNA] (PMID 17138841)
- the compound affects the reaction [thiacloprid affects the expression of CYP19A1 mRNA] (PMID 29701941)
- the compound inhibits the reaction [Estradiol results in increased activity of CYP19A1 protein] (PMID 12839940)
- the compound inhibits the reaction [LEP protein results in increased expression of CYP19A1 mRNA] (PMID 28571770)
- the compound inhibits the reaction [LEP protein results in increased expression of CYP19A1 protein] (PMID 28571770)
- the compound inhibits the reaction [o,p'-DDT results in increased expression of CYP19A1 protein] (PMID 20678559)
- the compound inhibits the reaction [VEGFA protein results in increased expression of CYP19A1 mRNA] (PMID 29701941)
- the compound inhibits the reaction [Benzo(a)pyrene results in increased expression of CYP1A1 mRNA] (PMID 20464547)
- the compound inhibits the reaction [Particulate Matter results in increased expression of CYP1A1 mRNA] (PMID 20464547)
- the compound inhibits the reaction [Tetrachlorodibenzodioxin results in increased expression of CYP1A1 mRNA] (PMID 15313166, 9495809)
- the compound inhibits the reaction [Dinoprostone results in increased expression of CYP1B1 mRNA] (PMID 20093341)
- the compound inhibits the reaction [Dinoprostone results in increased expression of CYP1B1 protein] (PMID 20093341)
- the compound inhibits the reaction [Tetrachlorodibenzodioxin results in increased expression of CYP1B1 mRNA] (PMID 9495809)
- the compound inhibits the reaction [2-tert-butylhydroquinone results in increased expression of CYP2C9 mRNA] (PMID 24830941)
- the compound inhibits the reaction [Arachidonic Acid promotes the reaction [CYP2E1 protein results in increased expression of KLF6 mRNA]] (PMID 22486562)
- the compound inhibits the reaction [CYP2E1 protein results in increased expression of KLF6 mRNA] (PMID 22486562)
- the compound inhibits the reaction [Calcitriol results in decreased expression of CYP7A1 mRNA] (PMID 20371703)
- the compound inhibits the reaction [lithocholic acid acetate results in decreased expression of CYP7A1 mRNA] (PMID 20371703)
- the compound inhibits the reaction [Tretinoin results in decreased expression of CYP7A1 mRNA] (PMID 30709899)
- the compound inhibits the reaction [Tretinoin results in decreased expression of CYP7A1 protein] (PMID 30709899)
- the compound inhibits the reaction [Cannabidiol results in increased expression of DCT mRNA] (PMID 28601556)
- the compound inhibits the reaction [[epigallocatechin gallate co-treated with Celecoxib] results in increased expression of DDIT3 mRNA] (PMID 16463383)
- the compound inhibits the reaction [[epigallocatechin gallate co-treated with Celecoxib] results in increased expression of DDIT3 protein] (PMID 16463383)
- the compound inhibits the reaction [ilimaquinone results in increased expression of DDIT3 mRNA] (PMID 24930757)
- the compound inhibits the reaction [Sodium Fluoride results in decreased expression of DLG4 protein] (PMID 30130557)
- the compound inhibits the reaction [Quercetin results in increased expression of DSPP protein] (PMID 24102669)
- the compound inhibits the reaction [Tetradecanoylphorbol Acetate results in increased expression of E2F4 protein] (PMID 20479004)
- the compound inhibits the reaction [Doxorubicin results in increased expression of EDN1 mRNA] (PMID 17974986)
- the compound inhibits the reaction [EDN2 protein results in increased phosphorylation of MAPK1 protein] (PMID 12207323)
- the compound inhibits the reaction [EDN2 protein results in increased phosphorylation of MAPK3 protein] (PMID 12207323)
- the compound inhibits the reaction [EGF protein affects the localization of ESR1 protein] (PMID 15947004)
- the compound inhibits the reaction [EGF protein affects the localization of PRKCA protein] (PMID 15613483)
- the compound inhibits the reaction [EGF protein results in increased activity of ELK1 protein] (PMID 10564177)
- the compound inhibits the reaction [EGF protein results in increased expression of FOS protein] (PMID 19749156)
- the compound inhibits the reaction [EGF protein results in increased expression of GPER1 protein] (PMID 19749156)
- the compound inhibits the reaction [EGF protein results in increased expression of MUC5AC mRNA] (PMID 15531749)
- the compound inhibits the reaction [EGF protein results in increased expression of PTGS2 protein] (PMID 17077316)
- the compound inhibits the reaction [EGF protein results in increased phosphorylation of MAP2K1 protein] (PMID 15466214)
- the compound inhibits the reaction [EGF protein results in increased phosphorylation of MAP2K2 protein] (PMID 15466214)
- the compound inhibits the reaction [EGF protein results in increased phosphorylation of MAPK1 protein] (PMID 10564177, 15466214, 15531749)
- the compound inhibits the reaction [EGF protein results in increased phosphorylation of MAPK3 protein] (PMID 10564177, 15466214, 15531749)
- the compound inhibits the reaction [EGF protein results in increased phosphorylation of MAPK8 protein] (PMID 15531749)
- the compound inhibits the reaction [EGF protein results in increased secretion of MMP1 protein] (PMID 17656145)
- the compound inhibits the reaction [EGF protein results in increased secretion of MUC5AC protein] (PMID 22766066)
- the compound inhibits the reaction [FOS protein results in increased expression of EGF mRNA] (PMID 15466214)
- the compound promotes the reaction [Hydrocortisone inhibits the reaction [EGF protein results in increased abundance of Dinoprostone]] (PMID 17805209)
- the compound inhibits the reaction [EGFR protein binds to GPER1 protein] (PMID 19749156)
- the compound inhibits the reaction [3,4-dihydroxyphenylethanol results in increased expression of EGR1 mRNA] (PMID 12482581)
- the compound inhibits the reaction [pyrrolidine dithiocarbamic acid results in increased expression of EGR1 mRNA] (PMID 12482581)
- the compound inhibits the reaction [Resveratrol results in increased expression of and results in increased activity of EGR1 protein] (PMID 25645941)
- the compound inhibits the reaction [Resveratrol results in increased expression of EGR1 mRNA] (PMID 12482581, 12690110)
- the compound inhibits the reaction [sodium arsenite results in increased expression of EGR1 protein] (PMID 15292961)
- the compound inhibits the reaction [Tetradecanoylphorbol Acetate results in increased expression of EGR1 protein] (PMID 20479004)
- the compound inhibits the reaction [Troglitazone results in increased expression of EGR1 mRNA] (PMID 16079301)
- the compound inhibits the reaction [Troglitazone results in increased expression of EGR1 protein] (PMID 12475986)
- [the compound co-treated with SB 203580] inhibits the reaction [Tetradecanoylphorbol Acetate results in increased phosphorylation of EIF4E protein] (PMID 12781867)
- the compound inhibits the reaction [arsenite results in increased phosphorylation of EIF4E protein] (PMID 12781867)
- the compound inhibits the reaction [Tetradecanoylphorbol Acetate results in increased phosphorylation of EIF4E protein] (PMID 9545260)
- the compound promotes the reaction [SB 203580 inhibits the reaction [Tetradecanoylphorbol Acetate results in increased phosphorylation of EIF4E protein]] (PMID 9545260)
- SB 203580 promotes the reaction [the compound inhibits the reaction [Tetradecanoylphorbol Acetate results in increased phosphorylation of EIF4E protein]] (PMID 9545260)
- [the compound co-treated with SB 203580] inhibits the reaction [Tetradecanoylphorbol Acetate results in increased phosphorylation of EIF4G1 protein] (PMID 12781867)
- the compound inhibits the reaction [Tetradecanoylphorbol Acetate results in increased phosphorylation of EIF4G1 protein] (PMID 12781867)
- the compound inhibits the reaction [Anisomycin results in increased phosphorylation of ELK1 protein] (PMID 12660819)
- the compound inhibits the reaction [Arsenic Trioxide results in increased phosphorylation of ELK1 protein] (PMID 32683294)
- the compound inhibits the reaction [Copper Sulfate results in increased activity of ELK1 protein] (PMID 10564177)
- the compound inhibits the reaction [Fenretinide results in increased phosphorylation of ELK1 protein] (PMID 16407847)
- the compound inhibits the reaction [IL1B protein results in increased phosphorylation of ELK1 protein] (PMID 10903806)
- the compound inhibits the reaction [sodium arsenite results in increased activity of ELK1 protein] (PMID 10564177)
- the compound inhibits the reaction [sodium arsenite results in increased phosphorylation of ELK1 protein] (PMID 12660819)
- the compound inhibits the reaction [sulindac sulfide results in increased phosphorylation of and results in increased activity of ELK1 protein] (PMID 17599376)
- the compound inhibits the reaction [vanadyl sulfate results in increased activity of ELK1 protein] (PMID 10564177)
- the compound inhibits the reaction [Zinc Sulfate results in increased activity of ELK1 protein] (PMID 10564177)
- [SB 203580 co-treated with the compound] inhibits the reaction [sodium arsenite results in increased phosphorylation of ELK1 protein] (PMID 12660819)
- the compound inhibits the reaction [Resveratrol promotes the reaction [PTGS2 protein binds to EP300 protein]] (PMID 16928824)
- the compound inhibits the reaction [cobaltous chloride results in increased expression of EPAS1 protein] (PMID 23958427)
- the compound inhibits the reaction [beta-hexachlorocyclohexane results in decreased expression of ESR1 mRNA] (PMID 20206645)
- the compound inhibits the reaction [[bisphenol A affects the activity of ESR1 protein] promotes the reaction [LIF protein results in increased activity of STAT3 protein]] (PMID 14975756)
- the compound inhibits the reaction [[Endosulfan affects the activity of ESR1 protein] promotes the reaction [LIF protein results in increased activity of STAT3 protein]] (PMID 14975756)
- the compound inhibits the reaction [Estradiol results in decreased expression of ESR1 mRNA] (PMID 20206645)
- the compound inhibits the reaction [Estradiol results in increased phosphorylation of ESR1 protein] (PMID 15615701)
- the compound inhibits the reaction [[Methoxychlor affects the activity of ESR1 protein] promotes the reaction [LIF protein results in increased activity of STAT3 protein]] (PMID 14975756)
- the compound inhibits the reaction [o,p'-DDT results in decreased expression of ESR1 mRNA] (PMID 20206645)
- the compound inhibits the reaction [Resveratrol results in increased phosphorylation of ESR1 protein] (PMID 15615701)
- the compound inhibits the reaction [1-(4-(6-bromobenzo(1,3)dioxol-5-yl)-3a,4,5,9b-tetrahydro-3H-cyclopenta(c)quinolin-8-yl)ethanone results in increased expression of ESRRA mRNA] (PMID 20211987)
- the compound inhibits the reaction [Estradiol results in increased expression of ESRRA mRNA] (PMID 20211987)
- the compound inhibits the reaction [Fulvestrant results in increased expression of ESRRA mRNA] (PMID 20211987)
- the compound inhibits the reaction [Tamoxifen results in increased expression of ESRRA mRNA] (PMID 20211987)
- the compound inhibits the reaction [bisphenol A results in increased expression of ESRRG mRNA] (PMID 27038254)
- the compound inhibits the reaction [bisphenol A results in increased expression of ESRRG protein] (PMID 26363202, 27038254)
- the compound inhibits the reaction [Histamine results in increased expression of F3] (PMID 16009787)
- the compound inhibits the reaction [IL1B protein results in increased expression of F3 protein] (PMID 27556861)
- the compound inhibits the reaction [tamibarotene results in decreased expression of F3 mRNA] (PMID 15020266)
- the compound inhibits the reaction [TNF protein results in increased expression of F3 mRNA] (PMID 20118172)
- the compound inhibits the reaction [evodiamine results in increased expression of FASLG protein] (PMID 20005289)
- the compound inhibits the reaction [Quercetin results in increased expression of FASLG protein] (PMID 21165570)
- the compound inhibits the reaction [Arsenic Trioxide inhibits the reaction [Sirolimus results in decreased expression of FCGR1A protein]] (PMID 25758096)
- the compound promotes the reaction [Sirolimus results in decreased expression of FCGR1A protein] (PMID 25758096)
- FGF1 protein inhibits the reaction [the compound results in decreased phosphorylation of and results in decreased activity of MAPK1 protein] (PMID 15231676)
- FGF1 protein inhibits the reaction [the compound results in decreased phosphorylation of and results in decreased activity of MAPK3 protein] (PMID 15231676)
- the compound inhibits the reaction [FGF2 protein results in increased activity of HIF1A protein] (PMID 15631803)
- the compound inhibits the reaction [FGF2 protein results in increased phosphorylation of MAPK1 protein] (PMID 15631803)
- the compound inhibits the reaction [FGF2 protein results in increased phosphorylation of MAPK3 protein] (PMID 15631803)
- the compound inhibits the reaction [FGF23 protein results in decreased uptake of Phosphates] (PMID 27432882)
- the compound inhibits the reaction [ammonium trichloro(dioxoethylene-O,O'-)tellurate results in increased expression of FGF7 protein] (PMID 14656992)
- the compound inhibits the reaction [FGF7 protein results in increased expression of PLAC1 mRNA] (PMID 15803460)
- the compound inhibits the reaction [Benzo(a)pyrene results in increased expression of FGF9 mRNA] (PMID 20464547)
- the compound inhibits the reaction [Particulate Matter results in increased expression of FGF9 mRNA] (PMID 20464547)
- the compound inhibits the reaction [TNF protein results in increased expression of and results in increased secretion of FN1 protein] (PMID 16632126)
- the compound inhibits the reaction [TNF protein results in increased expression of FN1 mRNA] (PMID 16632126)
- [the compound co-treated with 4-(4-fluorophenyl)-2-(4-hydroxyphenyl)-5-(4-pyridyl)imidazole co-treated with pyrazolanthrone] inhibits the reaction [lipopolysaccharide, Escherichia coli O111 B4 affects the localization of FOS protein] (PMID 22020770)
- the compound inhibits the reaction [2-(1'H-indole-3'-carbonyl)thiazole-4-carboxylic acid methyl ester results in increased phosphorylation of FOS protein] (PMID 24469321)
- the compound inhibits the reaction [2-tert-butylhydroquinone results in increased expression of FOS protein] (PMID 24830941)
- the compound inhibits the reaction [afimoxifene results in increased expression of FOS mRNA] (PMID 19935718)

Compound: 2-(2-amino-3-methoxyphenyl)-4H-1-benzopyran-4-one (MeSH C093973)
